plastoquinol-9 biosynthesis I

Organisms with evidence: Arabidopsis thaliana colInferred from experiment [Sadre06], Chlamydomonas reinhardtii, Spinacia oleracea
Source: MetaCyc

Identifier: PWY-1581
Synonyms: plastoquinone biosynthesis I; plastoquinone-9 biosynthesis I; plastoquinol biosynthesis I
Pathway class: Plastoquinol Biosynthesis
Part of: superpathway of plastoquinol biosynthesis
Expected taxonomic range: Phaeophyceae; Rhodophyta; Viridiplantae
References: PMID 12897790, 14508009, 7022156, 17110122, 8827691, 16233343, 16989822, 20400515, 3985624

Summary:
General Background

Plastoquinones (PQ) are benzoquinone electron carriers that can function as acceptor/donor for either one or two electrons. They are analogs of ubiquinones (Coenzyme Q), with two methyl groups substituting the methoxy groups found in Q. The fully reduced form is called a plastoquinol.

Plastoquinones are found in the chloroplasts of higher plants, red, brown and green algae, and in cyanobacteria, and are important members of the photosynthetic electron transfer chain, where they carry electrons from photosystem II to the cytochrome b6f complex. In fact, it has been shown that in cyanobacteria essentially all electron transport through unbound quinones proceeds via PQ in cyanobacterial thylakoids. Apart from PQ the only quinone found in thylakoids is vitamin K1, which is associated with PS I [Vermaas01].

Plastoquinones also serve as cofactors involved in the desaturation of phytoene in the synthesis of carotenoids (see trans-lycopene biosynthesis II (plants)).

Plastoquinone was isolated originally in 1946 from alfalfa, but was not identified at the time. It was rediscovered in 1959 and its structure was described in the same year (see [PMID 7022156]).

About This Pathway

The pathway for the biosynthesis of plastoquinone in plants starts with 4-hydroxyphenylpyruvate, which is converted to homogentisate. homogentisate is a branching point in the formation of plastoquinones and tocopherols. The committed step in plastoquinone biosynthesis is condensation of homogentisate and all-trans-nonaprenyl diphosphate, which is catalyzed by homogentisate solanyltransferase. A different enzyme ( homogentisate phytyltransferase) catalyzes the condensation of homogentisate with phytyl diphosphate, the committed step for biosynthesis of tocopherols (see vitamin E biosynthesis (tocopherols)).

The plastoquinone biosynthesis in cyanobacteria is different than that of plants (see plastoquinol-9 biosynthesis II).

Steps:
1. 3-(4-hydroxyphenyl)pyruvate + oxygen => CO2 + homogentisate (EC 1.13.11.27; 4-HYDROXYPHENYLPYRUVATE-DIOXYGENASE-RXN)
   enzyme: 4-hydroxyphenylpyruvate dioxygenase [Pseudomonas sp. P.J. 874], encoded by hpd (P80064); cofactors: Fe2+; inhibited by (2,6-difluoro-4-hydroxyphenyl)pyruvate (competitive)
   enzyme: 4-hydroxyphenylpyruvate dioxygenase [Homo sapiens], encoded by HPD (P32754); cofactors: Fe2+, L-ascorbate
   enzyme: 4-hydroxyphenylpyruvate dioxygenase, gene not recorded; cofactors: Fe2+, L-ascorbate; inhibited by sulcotrione
   enzyme: 4-hydroxyphenylpyruvate dioxygenase [Synechocystis sp. PCC 6803], encoded by slr0090
   enzyme: 4-hydroxyphenylpyruvate dioxygenase [Arabidopsis thaliana], encoded by PDS1
2. all-trans-nonaprenyl diphosphate + homogentisate + H+ => 2-methyl-6-all-trans-nonaprenyl-1,4-benzoquinol + CO2 + diphosphate (EC 2.5.1.117; RXN-2761)
   enzyme: homogentisate solanyltransferase, gene not recorded
3. S-adenosyl-L-methionine + 2-methyl-6-all-trans-nonaprenyl-1,4-benzoquinol => plastoquinol-9 + S-adenosyl-L-homocysteine + H+ (EC 2.1.1.295; RXN-2762)
   enzyme: 2-methyl-6-solanyl-1,4-benzoquinone methyltransferase [Synechocystis sp. PCC 6803], encoded by sll0418
   enzyme: 2-methyl-6-solanyl-1,4-benzoquinol methyltransferase, gene not recorded (protein 2-methyl-6-phytyl-1,4-hydroquinone methyltransferase)
   enzyme: 2-methyl-6-solanyl-1,4-benzoquinol methyltransferase [Arabidopsis thaliana], encoded by VTE3; located in chloroplast

Genes (6): hpd, HPD, slr0090, PDS1, sll0418, VTE3
